Pathway figure: Oncogenes and signaling pathways
Paper: Integrins, Oncogenes, and Anchorage Independence . Martin Alexander Schwartz. J Cell Biol. 1997 Nov 3;139(3):575-578. PMC2141711, Figure 2

Caption: Oncogenes and signaling pathways. (A) General scheme for convergence of integrin and growth factor–dependent pathways in which both are required for activation of gene expression and cell growth. (B) Constitutive activation is indicated by the boldface arrow. Activation of a step on the integrin arm of a pathway should lead to anchorage-independent growth, as illustrated by the behavior of Rho, Bcr-Abl, and ILK. Activation of a step on the growth factor receptor arm of the pathway should lead to serum independence. Activation of a step after convergence should induce both anchorage- and serum-independent growth.
